ModelSEED model template for mycobacteria. Each reaction is followed by the functional roles that bring it into a model.

2 H2O2 => 2 H2O + O2 (rxn00006; conditional)
  requires: Catalase (EC 1.11.1.6) OR catalase (EC 1.11.1.6)
Tartrate => H2O + Oxaloacetate (rxn00245; conditional)
  requires: L(+)-tartrate dehydratase beta subunit (EC 4.2.1.32) OR L(+)-tartrate dehydratase alpha subunit (EC 4.2.1.32)
NAD + L-Malate <=> NADH + Oxaloacetate + H+ (rxn00248; conditional)
  requires: Malate dehydrogenase (EC 1.1.1.37), chloroplast precursor OR Malate dehydrogenase (EC 1.1.1.37), mitochondrial precursor OR Putative malate dehydrogenase (EC 1.1.1.37), similar to archaeal MJ1425 OR Malate dehydrogenase (EC 1.1.1.37) OR malate dehydrogenase (EC 1.1.1.37)
H2O + Acetyl-CoA + Oxaloacetate => CoA + H+ + Citrate (rxn00256; conditional)
  requires: Citrate synthase, mitochondrial precursor (EC 2.3.3.1) OR Citrate synthase (si) (EC 2.3.3.1)
2 Acetyl-CoA <=> CoA + Acetoacetyl-CoA (rxn00178; conditional)
  requires: 3-ketoacyl-CoA thiolase [isoleucine degradation] (EC 2.3.1.16) OR 3-ketoacyl-CoA thiolase (EC 2.3.1.16) OR Acetyl-CoA acetyltransferase (EC 2.3.1.9)
NADP + (R)-3-Hydroxybutanoyl-CoA <=> NADPH + H+ + Acetoacetyl-CoA (rxn01453; conditional)
  requires: Acetoacetyl-CoA reductase (EC 1.1.1.36) OR acetoacetyl-CoA reductase (EC 1.1.1.36)
4-Hydroxy-2-oxoglutarate <=> Pyruvate + Glyoxalate (rxn00328; conditional)
  requires: (2-dehydro-3-deoxyphosphogluconate aldolase (EC 4.1.2.14) AND 4-Hydroxy-2-oxoglutarate aldolase (EC 4.1.3.16)) OR 4-hydroxy-2-oxoglutarate aldolase (EC 4.1.3.16)
2 Glyoxalate + H+ => CO2 + Tartronate semialdehyde (rxn00010; conditional)
  requires: Glyoxylate carboligase (EC 4.1.1.47)
Hydroxypyruvate <=> Tartronate semialdehyde (rxn01015; conditional)
  requires: Hydroxypyruvate isomerase (EC 5.3.1.22)
NAD + Glycerate <=> NADH + H+ + Tartronate semialdehyde (rxn01280; conditional)
  requires: 2-hydroxy-3-oxopropionate reductase (EC 1.1.1.60)
NADP + Glycerate <=> NADPH + H+ + Tartronate semialdehyde (rxn01281; conditional)
  requires: 2-hydroxy-3-oxopropionate reductase (EC 1.1.1.60)
H2O + Acetyl-CoA + Glyoxalate => CoA + H+ + L-Malate (rxn00330; conditional)
  requires: Malate synthase (EC 2.3.3.9) OR Malate synthase G (EC 2.3.3.9)
NADP + Glycolate <=> NADPH + Glyoxalate + H+ (rxn00324; conditional)
  requires: (Glyoxylate reductase (EC 1.1.1.26) AND Hydroxypyruvate reductase (EC 1.1.1.81)) OR glyoxylate reductase (NADP+) (EC 1.1.1.79)
O2 + Glycolate => H2O2 + Glyoxalate (rxn00333; conditional)
  requires: Glycolate oxidase (EC 1.1.3.15) OR (Glycolate dehydrogenase (EC 1.1.99.14), subunit GlcD AND Predicted glycolate dehydrogenase, 2-subunit type (EC 1.1.99.14), iron-sulfur subunit GlcF) OR (S)-2-hydroxy-acid oxidase (EC 1.1.3.15)
H2O + O2 + Glyoxalate <=> H2O2 + H+ + Oxalate (rxn00325; conditional)
O2 + 2 H+ + Oxalate <=> 2 CO2 + H2O2 (rxn00204; conditional)
CO2 + 2-Hydroxy-3-oxoadipate <=> 2-Oxoglutarate + Glyoxalate + H+ (rxn00332; conditional)
NADP + CoA + Glyoxalate <=> NADPH + H+ + Oxalyl-CoA (rxn00326; conditional)
H+ + Oxalyl-CoA <=> CO2 + Formyl-CoA (rxn01395; conditional)
H2O + Formyl-CoA <=> CoA + Formate + H+ (rxn00372; conditional)
3-Oxalomalate <=> Oxaloacetate + Glyoxalate (rxn00334; conditional)
NAD + Glycolate <=> NADH + Glyoxalate + H+ (rxn00512; conditional)
  requires: (Glyoxylate reductase (EC 1.1.1.26) AND Hydroxypyruvate reductase (EC 1.1.1.81)) OR glyoxylate reductase (EC 1.1.1.26) OR glycerate dehydrogenase (EC 1.1.1.29)
Isocitrate <=> Succinate + Glyoxalate (rxn00336; conditional)
  requires: Isocitrate lyase (EC 4.1.3.1)
Glyoxalate + Propionyl-CoA <=> L-erythro-3-Methylmalyl-CoA (rxn00682; conditional)
  requires: malyl-CoA lyase (EC 4.1.3.24)
L-erythro-3-Methylmalyl-CoA <=> H2O + Mesaconyl-CoA (rxn03440; conditional)
ATP + Formate <=> ADP + Formyl phosphate (rxn00370; conditional)
NAD + Formate => NADH + CO2 (rxn00371; conditional)
  requires: Formate dehydrogenase N gamma subunit (EC 1.2.1.2) OR Formate dehydrogenase N alpha subunit (EC 1.2.1.2) OR Formate dehydrogenase N beta subunit (EC 1.2.1.2) OR Putative formate dehydrogenase oxidoreductase protein OR Formate dehydrogenase related protein OR Formate dehydrogenase O alpha subunit (EC 1.2.1.2) OR Formate dehydrogenase O gamma subunit (EC 1.2.1.2) OR Formate dehydrogenase O beta subunit (EC 1.2.1.2) OR Anaerobic dehydrogenases, typically selenocysteine-containing OR NAD-dependent formate dehydrogenase (EC 1.2.1.2) OR Formate dehydrogenase chain D (EC 1.2.1.2)
H2O + Formamide <=> NH3 + Formate (rxn00374; conditional)
H2O + N-Formyl-L-glutamate <=> L-Glutamate + Formate (rxn00375; conditional)
  requires: N-formylglutamate deformylase (EC 3.5.1.68) OR N-formylglutamate deformylase (EC 3.5.1.68) [alternative form]
ATP + NH3 + L-Glutamate => ADP + Phosphate + L-Glutamine + H+ (rxn00187; conditional)
  requires: Putative glutamine synthetase, Rickettsiales type (EC 6.3.1.2) OR Glutamine synthetase (EC 6.3.1.2) OR Glutamine synthetase, clostridia type (EC 6.3.1.2) OR Glutamine synthetase type III, GlnN (EC 6.3.1.2) OR Glutamine synthetase type I (EC 6.3.1.2) OR Glutamine synthetase type II, eukaryotic (EC 6.3.1.2)
H2O + N-Formyl-L-aspartate <=> L-Aspartate + Formate (rxn00376; conditional)
H2O + N-Formyl-L-methionine <=> Formate + L-Methionine (rxn00455; conditional)
L-methylmalonyl-CoA <=> Succinyl-CoA (rxn00602; conditional)
  requires: Methylmalonyl-CoA mutase (EC 5.4.99.2)
Succinyl-CoA + Oxalate <=> Succinate + Oxalyl-CoA (rxn01136; conditional)
ATP + CoA + Oxalate <=> PPi + AMP + Oxalyl-CoA (rxn01135; conditional)
H2O + 10-Formyltetrahydrofolate => Formate + H+ + Tetrahydrofolate (rxn00691; conditional)
  requires: Formyltetrahydrofolate deformylase (EC 3.5.1.10)
NAD + Glycine + Tetrahydrofolate <=> NADH + CO2 + NH3 + 5-10-Methylenetetrahydrofolate (rxn00908; conditional)
CoA + H+ + 3-Ethylmalate <=> H2O + Glyoxalate + Butyryl-CoA (rxn00876; conditional)
CoA + H+ + 3-Propylmalate <=> H2O + Glyoxalate + Pentanoyl-CoA (rxn02178; conditional)
D-threo-Isocitric acid <=> Succinate + Glyoxalate (rxn15045; gapfilling)
D-erythro-Isocitric acid <=> Succinate + Glyoxalate (rxn15046; gapfilling)
Malyl-CoA <=> Acetyl-CoA + Glyoxalate (rxn00331; conditional)
  requires: Malyl-CoA lyase (EC 4.1.3.24) OR malyl-CoA lyase (EC 4.1.3.24)
ATP + CoA + L-Malate <=> ADP + Phosphate + Malyl-CoA (rxn00934; conditional)
Citrate <=> H2O + cis-Aconitate (rxn00974; conditional)
  requires: Aconitate hydratase 2 (EC 4.2.1.3) OR (2-methylisocitrate dehydratase (EC 4.2.1.99) AND Aconitate hydratase (EC 4.2.1.3)) OR Aconitate hydratase large subunit (EC 4.2.1.3) OR Aconitate hydratase small subunit (EC 4.2.1.3)
Isocitrate <=> H2O + cis-Aconitate (rxn01388; conditional)
  requires: Aconitate hydratase 2 (EC 4.2.1.3) OR (2-methylisocitrate dehydratase (EC 4.2.1.99) AND Aconitate hydratase (EC 4.2.1.3)) OR Aconitate hydratase large subunit (EC 4.2.1.3) OR Aconitate hydratase small subunit (EC 4.2.1.3)
D-threo-Isocitric acid <=> H2O + cis-Aconitate (rxn15280; gapfilling)
D-erythro-Isocitric acid <=> H2O + cis-Aconitate (rxn15281; gapfilling)
NAD + 1,2-Ethanediol <=> NADH + H+ + Glycolaldehyde (rxn01305; conditional)
  requires: lactaldehyde reductase (EC 1.1.1.77)
H2O + NAD + Glycolaldehyde => NADH + 2 H+ + Glycolate (rxn00979; conditional)
  requires: Glycolaldehyde dehydrogenase (EC 1.2.1.21)
ATP + Propionyl-CoA + H2CO3 => ADP + Phosphate + H+ + D-methylmalonyl-CoA (rxn01355; conditional)
  requires: Propionyl-CoA carboxylase biotin-containing subunit (EC 6.4.1.3) OR Propionyl-CoA carboxylase carboxyl transferase subunit (EC 6.4.1.3)
L-methylmalonyl-CoA <=> D-methylmalonyl-CoA (rxn01996; conditional)
  requires: Methylmalonyl-CoA epimerase (EC 5.1.99.1)
H2O + N-Formylkynurenine <=> Formate + H+ + L-Kynurenine (rxn01437; conditional)
  requires: Kynurenine formamidase, bacterial (EC 3.5.1.9) OR Kynurenine formamidase (EC 3.5.1.9)
H2O + DMF <=> Formate + (CH3)2NH (rxn01817; conditional)
Tartrate <=> meso-Tartrate (rxn01848; conditional)
NAD + meso-Tartrate <=> NADH + H+ + Dihydroxyfumarate (rxn01846; conditional)
CO2 + Hydroxypyruvate <=> H+ + Dihydroxyfumarate (rxn01012; gapfilling)
H+ + Hydroxypyruvate <=> CO2 + Glycolaldehyde (rxn01014; conditional)
H2O + trans-2,3-Epoxysuccinate <=> meso-Tartrate (rxn01849; conditional)
NAD + meso-Tartrate <=> NADH + H+ + Oxaloglycolate (rxn01847; conditional)
  requires: (Tartrate decarboxylase (EC 4.1.1.73) AND D-malic enzyme (EC 1.1.1.83)) OR tartrate dehydrogenase (EC 1.1.1.93)
NAD + CO2 + Glycerate <=> NADH + 2 H+ + Oxaloglycolate (rxn01283; conditional)
  requires: oxaloglycolate reductase (decarboxylating) (EC 1.1.1.92)
(R)-3-Hydroxybutanoyl-CoA <=> H2O + Crotonyl-CoA (rxn02168; conditional)
  requires: 3-hydroxybutyryl-CoA dehydratase (EC 4.2.1.55)
NADP + Ethylmalonyl-CoA <=> NADPH + CO2 + Crotonyl-CoA (rxn16150; gapfilling)
O2 + D-Ribulose 1,5-bisphosphate <=> 2 H+ + 3-Phosphoglycerate + 2-Phosphoglycolate (rxn02251; conditional)
H2O + 2-Phosphoglycolate => Phosphate + Glycolate (rxn00980; conditional)
  requires: Phosphoglycolate phosphatase (EC 3.1.3.18)
NAD + Tartrate <=> NADH + H+ + Oxaloglycolate (rxn04143; conditional)
  requires: (Tartrate decarboxylase (EC 4.1.1.73) AND D-malic enzyme (EC 1.1.1.83)) OR tartrate dehydrogenase (EC 1.1.1.93)
NADP + CO2 + Glycerate <=> NADPH + 2 H+ + Oxaloglycolate (rxn01284; conditional)
  requires: oxaloglycolate reductase (decarboxylating) (EC 1.1.1.92)
H2O + N-Formyl-L-methionylaminoacyl-tRNA <=> Formate + L-Methionylaminoacyl-tRNA (rxn06631; conditional)
Formate + 2 Ferricytochrome b1 <=> CO2 + H+ + 2 Ferrocytochrome b1 (rxn11978; conditional)
Ethylmalonyl-CoA <=> (2R)-Ethylmalonyl-CoA (rxn16825; gapfilling)
(2R)-Ethylmalonyl-CoA <=> (2S)-Methylsuccinyl-CoA (rxn16151; gapfilling)
A + (2S)-Methylsuccinyl-CoA <=> Mesaconyl-CoA + AH2 (rxn16152; gapfilling)
H+ + Oxalate <=> CO2 + Formate (rxn00373; conditional)
H+ + Dihydroxyfumarate <=> CO2 + Tartronate semialdehyde (rxn02242; conditional)
Dihydroxyfumarate <=> Oxaloglycolate (rxn02243; gapfilling)
2 L-Glutamate + 2 Oxidizedferredoxin <=> 2-Oxoglutarate + L-Glutamine + 2 H+ + 2 Reducedferredoxin (rxn12822; conditional)
  requires: Ferredoxin-dependent glutamate synthase (EC 1.4.7.1)

The pathway above is Glyoxylate and dicarboxylate metabolism.